MTURN (chromosome 7 open reading frame 41)
Signalling relations curated in SPIKE. Organism: Homo sapiens.

- Upstream: MYC activates (+) MTURN by transcription regulation. MYC putative target genes [Zeller 2006, PMID 17093053]